Reaction: (6aR,11aR)-3,9-dihydroxypterocarpan,[reduced NADPH---hemoprotein reductase]:oxygen oxidoreductase (6a-hydroxylating)
KEGG reaction R03452

[Equation]
3,9-Dihydroxypterocarpan + [Reduced NADPH---hemoprotein reductase] + Oxygen <=> 3,6,9-Trihydroxypterocarpan + [Oxidized NADPH---hemoprotein reductase] + H2O

[Compounds]
H2O (C00001, H2O)
Oxygen (C00007, O2)
3,6,9-Trihydroxypterocarpan (C01263, C15H12O5)
[Reduced NADPH---hemoprotein reductase] (C03024)
[Oxidized NADPH---hemoprotein reductase] (C03161)
3,9-Dihydroxypterocarpan (C04271, C15H12O4)

[Substrate-product pairs]
3,6,9-Trihydroxypterocarpan / 3,9-Dihydroxypterocarpan (RC01585)

[Pathways]
Isoflavonoid biosynthesis (map00943)
Biosynthesis of secondary metabolites (map01110)

[Enzymes]
3,9-dihydroxypterocarpan 6a-monooxygenase (EC 1.14.14.93)

[Orthologs]
3,9-dihydroxypterocarpan 6a-monooxygenase (CYP93A1, K13261)

[Cross-references]
RHEA: 15324
